# large subunit ribosomal protein L38
KEGG ortholog K17419
Symbol: MRPL38

[Pathways]
Ribosome (map03010)

[Functional classification]
KEGG Orthology (KO) > Brite Hierarchies > Protein families: genetic information processing > Ribosome
Ribosome > Ribosomal proteins > Mitochondria/ Chloroplast > Large subunit
Ribosomal proteins [br01610.html] > Ribosomal proteins in prokaryotes and eukaryotes

[Genes in model organisms]
Homo sapiens (human): MRPL38
Mus musculus (house mouse): Mrpl38
Drosophila melanogaster (fruit fly): mRpL38
Caenorhabditis elegans (nematode): mrpl-38
Rattus norvegicus (rat): Mrpl38
Danio rerio (zebrafish): mrpl38

[Cross-references]
GO: 0005762

[References]
Kenmochi N et al. The human mitochondrial ribosomal protein genes: mapping of 54 genes to the chromosomes and implications for human disorders. Genomics 77:65-70 (2001) doi:10.1006/geno.2001.6622
